AT1G80950, phospholipid/glycerol acyltransferase family protein (Arabidopsis thaliana)
============================================================

Lipid-related gene in the LIPID MAPS Proteome Database (LMP010589). Gene ID 844435. UniProt Q8L7R3.

Synonyms: F23A5.31; F23A5_31
Alternate names: phospholipid/glycerol acyltransferase family protein
EC Number: 2.3.1.25
Biophysicochemical Properties: pH dependence: Optimum pH is 6.0-9.0. {ECO:0000269 PubMed:19445718};
Catalytic Activity: Acyl-CoA + 1-O-(alk-1-enyl)glycero-3- phosphocholine = CoA + plasmenylcholine. {ECO:0000269 PubMed:19445718}.
Function: Displays acyl-CoA-dependent lysophospholipid acyltransferase activity with a subset of lysophospholipids as substrates. Exhibits strong acylation activity of lysophosphatidylethanolamine (LPE) and lysophosphatidate (LPA), with lower activity on lysophosphatidylcholine (LPC) and lysophosphatidylserine (LPS). Has a preference for 18:1-LPE over 16:0-LPE as acceptor and palmitoyl-CoA (16:0-CoA) as acyl donor. Activity is calcium-independent. {ECO:0000269 PubMed:19445718}.
Pathway: Lipid metabolism; phospholipid metabolism.
Similarity: Belongs to the 1-acyl-sn-glycerol-3-phosphate acyltransferase family. {ECO:0000305}.
Subcellular Location: Endoplasmic reticulum membrane {ECO:0000305 PubMed:16618929, ECO:0000305 PubMed:22923678}; Single-pass membrane protein {ECO:0000305 PubMed:16618929, ECO:0000305 PubMed:22923678}.
KEGG pathways: Ether lipid metabolism; Glycerophospholipid metabolism
Reactome pathways: Acyl chain remodelling of PG; Acyl chain remodelling of PS
GO function: plasmalogen synthase activity (IDA)
GO process: phospholipid biosynthetic process (IEA); phospholipid metabolic process (IDA)
GO component: endoplasmic reticulum (IDA); integral component of membrane (IEA); nucleus (IDA)
Domains: Phospholipid/glycerol acyltransferase